Left side:
- (R)-dihydrolipoate: CHEBI:83093; formula C8H15O2S2, charge -1; SMILES O=C([O-])CCCC[C@@H](S)CCS
- L-lysyl-[lipoyl-carrier protein]: GENERIC:10500; reactive part L-lysine residue (CHEBI:29969)
- ATP [ATP(4−)]: CHEBI:30616; formula C10H12N5O13P3, charge -4; SMILES Nc1ncnc2c1ncn2[C@@H]1O[C@H](COP(=O)([O-])OP(=O)([O-])OP(=O)([O-])[O-])[C@@H](O)[C@H]1O
Right side:
- N(6)-[(R)-dihydrolipoyl]-L-lysyl-[lipoyl-carrier protein]: GENERIC:16355; reactive part N(6)-[(R)-dihydrolipoyl]-L-lysine residue (CHEBI:83100)
- AMP [adenosine 5'-monophosphate(2−)]: CHEBI:456215; formula C10H12N5O7P, charge -2; SMILES Nc1ncnc2c1ncn2[C@@H]1O[C@H](COP(=O)([O-])[O-])[C@@H](O)[C@H]1O
- diphosphate [diphosphate(3−)]: CHEBI:33019; formula HO7P2, charge -3; SMILES O=P([O-])([O-])OP(=O)([O-])O
- H(+) [hydron]: CHEBI:15378; formula H, charge 1; SMILES [H+]
Reaction SMILES (left to right): O=C([O-])CCCC[C@@H](S)CCS.*N[C@@H](CCCC[NH3+])C(*)=O.NC1=NC=NC2=C1N=CN2[C@@H]1O[C@H](COP(=O)([O-])OP(=O)([O-])OP(=O)([O-])[O-])[C@@H](O)[C@H]1O>>*N[C@@H](CCCCNC(=O)CCCC[C@@H](S)CCS)C(*)=O.NC1=NC=NC2=C1N=CN2[C@@H]1O[C@H](COP(=O)([O-])[O-])[C@@H](O)[C@H]1O.O=P([O-])([O-])OP(=O)([O-])O.[H+]
Status: approved, chemically balanced.

Enzymes curated in Swiss-Prot (1 proteins, 1 organisms):
- Plasmodium falciparum (isolate 3D7): LipL1, Lipoate--protein ligase 1 (Q8IEG9; experimental; PMID:17244193, PMID:25116855)

Literature: PMID:25116855

These participants make up RHEA:72679: (R)-dihydrolipoate + L-lysyl-[lipoyl-carrier protein] + ATP = N(6)-[(R)-dihydrolipoyl]-L-lysyl-[lipoyl-carrier protein] + AMP + diphosphate + H(+)
